# Aminopyrine
KEGG compound C07539
Also called: 4-Dimethylaminoantipyrine

Properties:
Formula: C13H17N3O
Exact mass: 231.1372
Mol weight: 231.29

Comment:
Same as: D00556

Cross-references:
CAS: 58-15-1
PubChem: 9742
NIKKAJI: J2.331K
